MNXR182374: RXN66-20.c.metaexp.NADP_NADPH

Reaction: H(+) + O2 + 4alpha-methyl-5alpha-cholest-8-en-3beta-ol + NADPH = NADP(+) + 4alpha-hydroxymethyl-5alpha-cholest-8-en-3beta-ol + H2O
Mass and charge balanced.
Compounds:
- H(+) (MNXM1; mnx:PROTON), H, charge 1, SMILES [H+]
- O2 (MNXM735438; chebi:15379), O2, charge 0, SMILES O=O
- 4alpha-methyl-5alpha-cholest-8-en-3beta-ol (MNXM736087; chebi:87051), C28H48O, charge 0, SMILES CC(C)CCC[C@@H](C)[C@H]1CC[C@H]2C3=C(CC[C@]12C)[C@@]1(C)CC[C@H](O)[C@@H](C)[C@@H]1CC3
- NADPH (MNXM738702; chebi:57783), C21H26N7O17P3, charge -4, SMILES NC(=O)C1=CN([C@@H]2O[C@H](COP(=O)([O-])OP(=O)([O-])OC[C@H]3O[C@@H](N4C=NC5=C4N=CN=C5N)[C@H](OP(=O)([O-])[O-])[C@@H]3O)[C@@H](O)[C@H]2O)C=CC1
- NADP(+) (MNXM5; chebi:58349), C21H25N7O17P3, charge -3, SMILES NC(=O)C1=CC=C[N+]([C@@H]2O[C@H](COP(=O)([O-])OP(=O)([O-])OC[C@H]3O[C@@H](N4C=NC5=C4N=CN=C5N)[C@H](OP(=O)([O-])[O-])[C@@H]3O)[C@@H](O)[C@H]2O)=C1
- 4alpha-hydroxymethyl-5alpha-cholest-8-en-3beta-ol (MNXM726097; chebi:87053), C28H48O2, charge 0, SMILES CC(C)CCC[C@@H](C)[C@H]1CC[C@H]2C3=C(CC[C@]12C)[C@@]1(C)CC[C@H](O)[C@@H](CO)[C@@H]1CC3
- H2O (WATER; mnx:WATER), H2O, charge 0, SMILES [H]O[H]
EC numbers: 1.14.13.72 (Transferred entry: 1.14.18.9)

The same reaction in each source database:
- ModelSEED rxn37481 (RXN66-20.c.metaexp.NADP_NADPH): NADPH + O2 + H+ + 4alpha-methyl-cholesta-8-enol = H2O + NADP + 4alpha-hydroxymethyl-5alpha-cholesta-8-en-3beta-ol
- ModelSEED rxn37483 (RXN66-20.e.metaexp.NADP_NADPH): NADPH + O2 + H+ + 4alpha-methyl-cholesta-8-enol = H2O + NADP + 4alpha-hydroxymethyl-5alpha-cholesta-8-en-3beta-ol
- ModelSEED rxn37485 (RXN66-20.r.metaexp.NADP_NADPH): NADPH + O2 + H+ + 4alpha-methyl-cholesta-8-enol = H2O + NADP + 4alpha-hydroxymethyl-5alpha-cholesta-8-en-3beta-ol
